Purine Metabolism in Pseudomonas putida
Subsystem of Taffi2014 - Extension of metabolic reconstruction of Pseudomonas putida KT2440 with aerobic pathway of PCBs degradation (BioModels MODEL1407250000), a genome-scale metabolic model of Pseudomonas putida. It holds 52 reactions and 32 genes.

1. adenylate kinase, EC 2.7.4.3
   AMP + ATP <-> 2 ADP  (cytoplasm)
   Genes: PP_1506
   Evidence: PMID 11344142

2. adenylate cyclase, EC 4.6.1.1
   ATP -> cAMP + Diphosphate  (cytoplasm)
   Genes: PP_5222
   Evidence: PMID 12534463

3. AMP nucleosidase, EC 3.2.2.4
   AMP + H2O -> Adenine + alpha-D-Ribose 5-phosphate  (cytoplasm)
   Genes: PP_4779
   Evidence: PMID 12534463

4. adenine phosphoribosyltransferase, EC 2.4.2.7
   Adenine + 5-Phospho-alpha-D-ribose 1-diphosphate -> AMP + Diphosphate  (cytoplasm)
   Genes: PP_4266
   Evidence: PMID 12534463

5. Ap4A hydrolase, EC 3.6.1.41
   P1,P4-Bis(5'-adenosyl) tetraphosphate + H2O -> 2 ADP + 2 H+  (cytoplasm)
   Genes: PP_0399
   Evidence: PMID 12534463

6. deoxyadenylate kinase, EC 2.7.4.11
   ATP + dAMP <-> ADP + dADP  (cytoplasm)
   Genes: PP_1506
   Evidence: PMID 12534463

7. nucleoside-diphosphate kinase (ATP:dADP), EC 2.7.4.6
   ATP + dADP <-> ADP + dATP  (cytoplasm)
   Genes: PP_0849
   Evidence: PMID 8016083

8. deoxyguanylate kinase (dGMP:ATP), EC 2.7.4.8
   ATP + dGMP <-> ADP + dGDP  (cytoplasm)
   Genes: PP_5296
   Evidence: PMID 12534463

9. nucleoside-diphosphate kinase (ATP:dGDP), EC 2.7.4.6
   ATP + dGDP <-> ADP + dGTP  (cytoplasm)
   Genes: PP_0849
   Evidence: PMID 8016083

10. GTP diphosphokinase, EC 2.7.6.5
   ATP + GTP -> AMP + Guanosine 3'-diphosphate 5'-triphosphate + H+  (cytoplasm)
   Genes: PP_1656
   Evidence: PMID 12534463

11. guanosine-5'-triphosphate,3'-diphosphate diphosphatase, EC 3.6.1.40
   Guanosine 3'-diphosphate 5'-triphosphate + H2O <-> H+ + Phosphate + Guanosine 3',5'-bis(diphosphate)  (cytoplasm)
   Genes: PP_5216
   Evidence: PMID 12534463

12. guanosine-3',5'-bis(diphosphate) 3'-diphosphatase, EC 3.1.7.2
   H2O + Guanosine 3',5'-bis(diphosphate) -> GDP + Diphosphate  (cytoplasm)
   Genes: PP_5302
   Evidence: PMID 12534463

13. nucleoside-diphosphate kinase (ATP:GDP), EC 2.7.4.6
   ATP + GDP <-> ADP + GTP  (cytoplasm)
   Genes: PP_0849
   Evidence: PMID 8016083

14. 5'-nucleotidase (XMP), EC 3.1.3.5
   H2O + Xanthosine 5'-phosphate -> Phosphate + Xanthosine  (periplasm)
   Genes: PP_1414
   Evidence: PMID 12534463

15. 5'-nucleotidase (IMP), EC 3.1.3.5
   H2O + IMP -> Inosine + Phosphate  (periplasm)
   Genes: PP_1414
   Evidence: PMID 12534463

16. 5'-nucleotidase (dAMP), EC 3.1.3.5
   dAMP + H2O -> Deoxyadenosine + Phosphate  (cytoplasm)
   Genes: PP_1620
   Evidence: PMID 12534463

17. Deoxyadenosine deaminase, EC 3.5.4.4
   Deoxyadenosine + H2O + H+ -> Deoxyinosine + Ammonium  (cytoplasm)
   Genes: PP_0591
   Evidence: PMID 12534463

18. 5'-nucleotidase (dAMP), EC 3.1.3.5
   dAMP + H2O -> Deoxyadenosine + Phosphate  (periplasm)
   Genes: PP_1414
   Evidence: PMID 12534463

19. 5'-nucleotidase (AMP), EC 3.1.3.5
   AMP + H2O -> Adenosine + Phosphate  (cytoplasm)
   Genes: PP_1620
   Evidence: PMID 12534463

20. Adenosine deaminase, EC 3.5.4.4
   Adenosine + H2O + H+ -> Inosine + Ammonium  (cytoplasm)
   Genes: PP_0591
   Evidence: PMID 12534463

21. Inosine hydrolase, EC 3.2.2.8
   H2O + Inosine -> Hypoxanthine + D-Ribose  (cytoplasm)
   Genes: PP_2460
   Evidence: PMID 12534463

22. hypoxanthine dehydrogenase, EC 1.17.1.4
   H2O + Hypoxanthine + NAD+ -> H+ + NADH + Xanthine  (cytoplasm)
   Genes: PP_4279 and PP_4278
   Evidence: PMID 11341925

23. xanthine dehydrogenase, EC 1.1.1.204
   H2O + NAD+ + Xanthine -> H+ + NADH + Urate  (cytoplasm)
   Genes: PP_4279 and PP_4278
   Evidence: PMID 11341925

24. hypoxanthine phosphoribosyltransferase (Hypoxanthine), EC 2.4.2.8
   Hypoxanthine + 5-Phospho-alpha-D-ribose 1-diphosphate -> IMP + Diphosphate  (cytoplasm)
   Genes: PP_0747
   Evidence: PMID 12534463

25. adenylosuccinate synthase, EC 6.3.4.4
   L-Aspartate + GTP + IMP -> N6-(1,2-Dicarboxyethyl)-AMP + GDP + 2 H+ + Phosphate  (cytoplasm)
   Genes: PP_4889
   Evidence: PMID 12534463

26. adenylsuccinate lyase, EC 4.3.2.2
   N6-(1,2-Dicarboxyethyl)-AMP <-> AMP + Fumarate  (cytoplasm)
   Genes: PP_4016
   Evidence: PMID 12534463

27. adenylosuccinate lyase, EC 4.3.2.2
   (S)-2-[5-Amino-1-(5-phospho-D-ribosyl)imidazole-4-carboxamido]succinate <-> 5-Amino-1-(5-Phospho-D-ribosyl)imidazole-4-carboxamide + Fumarate  (cytoplasm)
   Genes: PP_4016
   Evidence: PMID 12534463

28. adenine phosphoribosyltransferase, EC 2.4.2.7
   5-Amino-1-(5-Phospho-D-ribosyl)imidazole-4-carboxamide + Diphosphate <-> C04051 + 5-Phospho-alpha-D-ribose 1-diphosphate  (cytoplasm)
   Genes: PP_4266
   Evidence: PMID 12534463

29. guanine phosphoribosyltransferase, EC 2.4.2.8
   Guanine + 5-Phospho-alpha-D-ribose 1-diphosphate -> GMP + Diphosphate  (cytoplasm)
   Genes: PP_0747
   Evidence: PMID 12534463

30. guanylate kinase (GMP:ATP), EC 2.7.4.8
   ATP + GMP <-> ADP + GDP  (cytoplasm)
   Genes: PP_5296
   Evidence: PMID 12534463

31. 5'-nucleotidase (GMP), EC 3.1.3.5
   GMP + H2O -> Guanosine + Phosphate  (cytoplasm)
   Genes: PP_1620
   Evidence: PMID 12534463

32. gnnuc, EC 3.2.2.1, 3.2.2.8
   Guanosine + H2O -> Guanine + D-Ribose  (cytoplasm)
   Genes: PP_2460
   Evidence: PMID 12534463

33. guanine deaminase, EC 3.5.4.3
   Guanine + H2O + H+ -> Ammonium + Xanthine  (cytoplasm)
   Genes: PP_4281
   Evidence: PMID 12534463

34. phosphoribosylaminoimidazolecarboxamide formyltransferase, EC 2.1.2.3
   10-Formyltetrahydrofolate + 5-Amino-1-(5-Phospho-D-ribosyl)imidazole-4-carboxamide <-> 5-Formamido-1-(5-phospho-D-ribosyl)imidazole-4-carboxamide + 5,6,7,8-Tetrahydrofolate  (cytoplasm)
   Genes: PP_4822
   Evidence: PMID 12534463

35. IMP cyclohydrolase, EC 3.5.4.10
   H2O + IMP <-> 5-Formamido-1-(5-phospho-D-ribosyl)imidazole-4-carboxamide  (cytoplasm)
   Genes: PP_4822
   Evidence: PMID 12534463

36. IMP dehydrogenase, EC 1.1.1.205
   H2O + IMP + NAD+ -> H+ + NADH + Xanthosine 5'-phosphate  (cytoplasm)
   Genes: PP_1031
   Evidence: PMID 12534463

37. GMP synthase, EC 6.3.5.2
   ATP + L-Glutamine + H2O + Xanthosine 5'-phosphate -> AMP + L-Glutamate + GMP + 2 H+ + Diphosphate  (cytoplasm)
   Genes: PP_1032
   Evidence: PMID 12534463

38. 5'-nucleotidase (XMP), EC 3.1.3.5
   H2O + Xanthosine 5'-phosphate -> Phosphate + Xanthosine  (cytoplasm)
   Genes: PP_1620
   Evidence: PMID 12534463

39. Xanthosine hydrolase, EC 3.2.2.8
   H2O + Xanthosine -> D-Ribose + Xanthine  (cytoplasm)
   Genes: PP_2460
   Evidence: PMID 12534463

40. 5'-nucleotidase (IMP), EC 3.1.3.5
   H2O + IMP -> Inosine + Phosphate  (cytoplasm)
   Genes: PP_1620
   Evidence: PMID 12534463

41. 5'-nucleotidase (AMP), EC 3.1.3.5
   AMP + H2O -> Adenosine + Phosphate  (periplasm)
   Genes: PP_1414
   Evidence: PMID 12534463

42. 5'-nucleotidase (dGMP), EC 3.1.3.5
   dGMP + H2O -> Deoxyguanosine + Phosphate  (cytoplasm)
   Genes: PP_1620
   Evidence: PMID 12534463

43. 5'-nucleotidase (dGMP), EC 3.1.3.5
   dGMP + H2O -> Deoxyguanosine + Phosphate  (periplasm)
   Genes: PP_1414
   Evidence: PMID 12534463

44. 5'-nucleotidase (GMP), EC 3.1.3.5
   GMP + H2O -> Guanosine + Phosphate  (periplasm)
   Genes: PP_1414
   Evidence: PMID 12534463

45. phosphoribosylglycinamide synthetase, EC 6.3.4.13
   ATP + Glycine + 5-Phospho-beta-D-ribosylamine -> ADP + N1-(5-Phospho-D-ribosyl)glycinamide + H+ + Phosphate  (cytoplasm)
   Genes: PP_4823
   Evidence: PMID 12534463

46. GAR transformylase-T, EC 2.1.2, 2.1.2.-
   ATP + Formate + N1-(5-Phospho-D-ribosyl)glycinamide -> ADP + N2-Formyl-N1-(5-phospho-D-ribosyl)glycinamide + H+ + Phosphate  (cytoplasm)
   Genes: PP_1457
   Evidence: PMID 12534463

47. phosphoribosylformylglycinamidine synthase, EC 6.3.5.3
   ATP + N2-Formyl-N1-(5-phospho-D-ribosyl)glycinamide + L-Glutamine + H2O -> ADP + 2-(Formamido)-N1-(5-phospho-D-ribosyl)acetamidine + L-Glutamate + H+ + Phosphate  (cytoplasm)
   Genes: PP_1037
   Evidence: PMID 12534463

48. phosphoribosylaminoimidazole synthase, EC 6.3.3.1
   ATP + 2-(Formamido)-N1-(5-phospho-D-ribosyl)acetamidine -> ADP + 5-amino-1-(5-phospho-D-ribosyl)imidazole + 2 H+ + Phosphate  (cytoplasm)
   Genes: PP_1665
   Evidence: PMID 12534463

49. phosphoribosylaminoimidazole carboxylase, EC 4.1.1.21
   5-amino-1-(5-phospho-D-ribosyl)imidazole + CO2 <-> 5-amino-1-(5-phospho-D-ribosyl)imidazole-4-carboxylate + H+  (cytoplasm)
   Genes: PP_5335 and PP_5336
   Evidence: PMID 12534463

50. phosphoribosylaminoimidazolesuccinocarboxamide synthase, EC 6.3.2.6
   5-amino-1-(5-phospho-D-ribosyl)imidazole-4-carboxylate + L-Aspartate + ATP <-> (S)-2-[5-Amino-1-(5-phospho-D-ribosyl)imidazole-4-carboxamido]succinate + ADP + H+ + Phosphate  (cytoplasm)
   Genes: PP_1240
   Evidence: PMID 12534463

51. ribonucleoside-diphosphate reductase (ADP), EC 1.17.4.1
   ADP + Reduced thioredoxin -> dADP + H2O + Oxidized thioredoxin  (cytoplasm)
   Genes: PP_1179 and PP_1177
   Evidence: PMID 12534463

52. ribonucleoside-diphosphate reductase (GDP), EC 1.17.4.1
   GDP + Reduced thioredoxin -> dGDP + H2O + Oxidized thioredoxin  (cytoplasm)
   Genes: PP_1179 and PP_1177
   Evidence: PMID 12534463